Sco-GEM: Cofactor and Prosthetic Group Biosynthesis, Porphyrin and Chlorophyll Metabolism
Organism: Streptomyces coelicolor A3(2)
1 reaction and 1 gene.
The model file names no subsystems; reactions are grouped by the subsystem or pathway that their identifiers have in BiGG, VMH, KEGG or MetaCyc, so a group may be only a fragment of its pathway.

1. cobaltochelatase (COCHL), EC 6.6.1.2
   ATP + Co2+ + H2O + Hydrogenobyrinate a,c diamide -> ADP + Cob(II)yrinate a,c diamide + 2 H+ + Phosphate  (cytoplasm)
   Genes: cobN